(S)-dihydroorotate (Homo sapiens): relations recorded in Recon X
These relations were computed from reaction records, so a cited paper may support only one of the underlying steps.

(S)-dihydroorotate is produced from N-carbamoyl-L-aspartate(2-) [PMID 2565865, 8619816].
(S)-dihydroorotate is used to produce N-carbamoyl-L-aspartate(2-) [PMID 2565865, 8619816].